CCP1 (SGD:S000001774)
Organism: Saccharomyces cerevisiae S288C
Type: Gene Ontology causal activity model

Annotated activities:
- CCP1 has cytochrome-c peroxidase activity [mutant phenotype: PMID 21334283]
- CCP1 acts in cellular response to oxidative stress [mutant phenotype: PMID 10589830]
Other statements:
- CCP1 (located in mitochondrial intermembrane space) [direct assay: PMID 6290489]
- CCP1 (located in mitochondrion) [high throughput direct assay: PMID 16823961]